Pathway: protein ubiquitination
Organism: Danio rerio (Zebrafish) (Brachydanio rerio) (part 1 of 2)

Class: Protein modification

Member: Activating molecule in BECN1-regulated autophagy protein 1A, gene ambra1a, UniProt E7FAG6
  Location: Endoplasmic reticulum. Cytoplasm, cytoskeleton. Cytoplasmic vesicle, autophagosome. Mitochondrion. Cytoplasm, cytosol. Nucleus. Cell junction, focal adhesion
  Function: Substrate-recognition component of a DCX (DDB1-CUL4-X-box) E3 ubiquitin-protein ligase complex involved in cell cycle control and autophagy (PubMed:23348054). The DCX(AMBRA1) complex specifically mediates the polyubiquitination of target proteins (By similarity). Acts as an upstream master regulator of the transition from G1 to S cell phase: ambra1a specifically recognizes and binds phosphorylated cyclin-D (ccnd1, ccnd2 and ccnd3), leading to cyclin-D ubiquitination by the DCX(AMBRA1) complex and subsequent degradation (By similarity). Acts as a regulator of Cul5-RING (CRL5) E3 ubiquitin-protein ligase complexes by mediating ubiquitination and degradation of Elongin-C (eloc) component of CRL5 complexes (By similarity). Acts as a key regulator of autophagy by modulating the BECN1-PIK3C3 complex: controls protein turnover during neuronal development, and regulates normal cell survival and proliferation (By similarity). In normal conditions, ambra1a is tethered to the cytoskeleton via interaction with dyneins light chains (By similarity). Upon autophagy induction, ambra1a is released from the cytoskeletal docking site to induce autophagosome nucleation by mediating ubiquitination of proteins involved in autophagy (By similarity). Also acts as an activator of mitophagy (By similarity). Required for skeletal muscle development (PubMed:24922546).
  Evidence for the pathway: by similarity
Member: Activating molecule in BECN1-regulated autophagy protein 1B, gene ambra1b, UniProt X1WHY6
  Location: Endoplasmic reticulum. Cytoplasm, cytoskeleton. Cytoplasmic vesicle, autophagosome. Mitochondrion. Cytoplasm, cytosol. Nucleus. Cell junction, focal adhesion
  Function: Substrate-recognition component of a DCX (DDB1-CUL4-X-box) E3 ubiquitin-protein ligase complex involved in cell cycle control and autophagy (PubMed:23348054). The DCX(AMBRA1) complex specifically mediates the polyubiquitination of target proteins (By similarity). Acts as an upstream master regulator of the transition from G1 to S cell phase: ambra1b specifically recognizes and binds phosphorylated cyclin-D (ccnd1, ccnd2 and ccnd3), leading to cyclin-D ubiquitination by the DCX(AMBRA1) complex and subsequent degradation (By similarity). Acts as a regulator of Cul5-RING (CRL5) E3 ubiquitin-protein ligase complexes by mediating ubiquitination and degradation of Elongin-C (eloc) component of CRL5 complexes (By similarity). Acts as a key regulator of autophagy by modulating the BECN1-PIK3C3 complex: controls protein turnover during neuronal development, and regulates normal cell survival and proliferation (By similarity). In normal conditions, ambra1b is tethered to the cytoskeleton via interaction with dyneins light chains (By similarity). Upon autophagy induction, ambra1b is released from the cytoskeletal docking site to induce autophagosome nucleation by mediating ubiquitination of proteins involved in autophagy (By similarity). Also acts as an activator of mitophagy (By similarity). Required for skeletal muscle development (PubMed:24922546).
  Evidence for the pathway: by similarity
Member: E3 ubiquitin-protein ligase AMFR, gene amfra, UniProt F1QB30, EC 2.3.2.36
  [E2 ubiquitin-conjugating enzyme]-S-ubiquitinyl-L-cysteine + [acceptor protein]-L-cysteine = [E2 ubiquitin-conjugating enzyme]-L-cysteine + [acceptor protein]-S-ubiquitinyl-L-cysteine. PMID:25064675
  Location: Endoplasmic reticulum membrane; Multi-pass membrane protein
  Evidence for the pathway: experimental (PMID:25064675)
Member: Anaphase-promoting complex subunit 15, gene anapc15, UniProt F1QY75
  Function: Component of the anaphase promoting complex/cyclosome (APC/C), a cell cycle-regulated E3 ubiquitin ligase that controls progression through mitosis and the G1 phase of the cell cycle. The APC/C complex catalyzes assembly of branched 'Lys-11'-/'Lys-48'-linked branched ubiquitin chains on target proteins.
  Evidence for the pathway: by similarity
Member: E3 ubiquitin-protein ligase arih1, gene arih1, UniProt Q6PFJ9, EC 2.3.2.31
  [E2 ubiquitin-conjugating enzyme]-S-ubiquitinyl-L-cysteine + [acceptor protein]-L-lysine = [E2 ubiquitin-conjugating enzyme]-L-cysteine + [acceptor protein]-N(6)-ubiquitinyl-L-lysine.
  Regulation: Autoinhibited by the ariadne domain, which masks the second RING-type zinc finger that contains the active site and inhibits the E3 activity. Inhibition is relieved upon binding to neddylated cullin-RING ubiquitin ligase complexes, which activate the E3 ligase activity of ARIH1.
  Location: Cytoplasm. Nucleus
  Function: E3 ubiquitin-protein ligase, which catalyzes ubiquitination of target proteins together with ubiquitin-conjugating enzyme E2 ube2l3. Acts as an atypical E3 ubiquitin-protein ligase by working together with cullin-RING ubiquitin ligase (CRL) complexes and initiating ubiquitination of CRL substrates: associates with CRL complexes and specifically mediates addition of the first ubiquitin on CRLs targets. The initial ubiquitin is then elongated. E3 ubiquitin-protein ligase activity is activated upon binding to neddylated cullin-RING ubiquitin ligase complexes. ARIH1 is also able to catalyze ubiquitination of serine and threonine residues on target proteins via oxyester linkages, as well as ubiquitination of the 6-hydroxy group N-acetylglucosamine (GlcNAc) residue carbohydrates.
  Evidence for the pathway: by similarity
Member: E3 ubiquitin-protein ligase arih1l, gene arih1l, UniProt Q6NW85, EC 2.3.2.31
  [E2 ubiquitin-conjugating enzyme]-S-ubiquitinyl-L-cysteine + [acceptor protein]-L-lysine = [E2 ubiquitin-conjugating enzyme]-L-cysteine + [acceptor protein]-N(6)-ubiquitinyl-L-lysine.
  Location: Cytoplasm
  Evidence for the pathway: by similarity
Member: Ankyrin repeat and SOCS box protein 11, gene asb11, UniProt Q70X92
  Location: Endoplasmic reticulum
  Function: Substrate-recognition component of a cullin-5-RING E3 ubiquitin-protein ligase complex (ECS complex, also named CRL5 complex), which mediates the ubiquitination and subsequent proteasomal degradation of target proteins (PubMed:18776899). Acts as a regulator of the neuronal progenitor compartment size by maintaining the neural precursors in the proliferating undifferentiated state (PubMed:16893969). The ECS(ASB11) complex acts as a positive regulator of Notch signaling pathway by mediating ubiquitination and degradation of DeltaA (dla) (PubMed:18776899, PubMed:21124961). Also acts as a regulator of regenerative myogenesis (PubMed:22512762).
  Evidence for the pathway: experimental (PMID:18776899)
Member: Anaphase-promoting complex subunit CDC26, gene cdc26, UniProt Q68EK9
  Location: Nucleus
  Function: Component of the anaphase promoting complex/cyclosome (APC/C), a cell cycle-regulated E3 ubiquitin ligase that controls progression through mitosis and the G1 phase of the cell cycle (PubMed:17141209). The APC/C complex acts by mediating ubiquitination and subsequent degradation of target proteins: it mainly mediates the formation of 'Lys-11'-linked polyubiquitin chains and, to a lower extent, the formation of 'Lys-48'- and 'Lys-63'-linked polyubiquitin chains (By similarity). The APC/C complex catalyzes assembly of branched 'Lys-11'-/'Lys-48'-linked branched ubiquitin chains on target proteins (By similarity).
  Evidence for the pathway: by similarity
Member: E3 ubiquitin-protein ligase CHFR, gene chfr, UniProt A5WW08, EC 2.3.2.27
  S-ubiquitinyl-[E2 ubiquitin-conjugating enzyme]-L-cysteine + [acceptor protein]-L-lysine = [E2 ubiquitin-conjugating enzyme]-L-cysteine + N(6)-ubiquitinyl-[acceptor protein]-L-lysine.
  Location: Nucleus, PML body
Member: Protein cereblon, gene crbn, UniProt Q68EH9
  Location: Cytoplasm. Nucleus
  Function: Substrate recognition component of a DCX (DDB1-CUL4-X-box) E3 protein ligase complex that mediates the ubiquitination and subsequent proteasomal degradation of target proteins, such as MEIS2 (Probable). Normal degradation of key regulatory proteins is required for normal limb outgrowth and expression of the fibroblast growth factor FGF8 (PubMed:20223979). Maintains presynaptic glutamate release and consequently cognitive functions, such as memory and learning, by negatively regulating large-conductance calcium-activated potassium (BK) channels in excitatory neurons. Likely to function by regulating the assembly and neuronal surface expression of BK channels via its interaction with KCNT1 (By similarity). May also be involved in regulating anxiety-like behaviors via a BK channel-independent mechanism (By similarity).
  Evidence for the pathway: experimental (PMID:20223979)
Member: DDB1- and CUL4-associated factor 10, gene dcaf10, UniProt Q6NWH1
  Function: May function as a substrate receptor for CUL4-DDB1 E3 ubiquitin-protein ligase complex.
Member: DDB1- and CUL4-associated factor 12, gene dcaf12, UniProt Q08BB3
  Location: Cytoplasm. Cytoplasm, cytoskeleton, microtubule organizing center, centrosome. Nucleus
  Function: Substrate-recognition component of a DCX (DDB1-CUL4-X-box) E3 ubiquitin-protein ligase complex of the DesCEND (destruction via C-end degrons) pathway, which recognizes a C-degron located at the extreme C terminus of target proteins, leading to their ubiquitination and degradation. The C-degron recognized by the DesCEND pathway is usually a motif of less than ten residues and can be present in full-length proteins, truncated proteins or proteolytically cleaved forms. The DCX(DCAF12) complex specifically recognizes proteins with a diglutamate (Glu-Glu) at the C-terminus leading to their ubiquitination and degradation. Also directly recognizes the C-terminal glutamate-leucine (Glu-Leu) degron as an alternative degron in proteins leading to their ubiquitination and degradation.
  Evidence for the pathway: by similarity
Member: DDB1- and CUL4-associated factor 13, gene dcaf13, UniProt Q803X4
  Location: Nucleus, nucleolus
  Function: Part of the small subunit (SSU) processome, first precursor of the small eukaryotic ribosomal subunit. During the assembly of the SSU processome in the nucleolus, many ribosome biogenesis factors, an RNA chaperone and ribosomal proteins associate with the nascent pre-rRNA and work in concert to generate RNA folding, modifications, rearrangements and cleavage as well as targeted degradation of pre-ribosomal RNA by the RNA exosome.
  Function: Substrate-recognition component of a DCX (DDB1-CUL4-X-box) E3 ubiquitin-protein ligase complex.
Member: DDB1- and CUL4-associated factor 17, gene dcaf17, UniProt A8WHR0
  Location: Membrane; Multi-pass membrane protein. Nucleus, nucleolus
  Function: May function as a substrate receptor for CUL4-DDB1 E3 ubiquitin-protein ligase complex.
Member: DET1- and DDB1-associated protein 1, gene dda1, UniProt Q7T2A3
  Function: Functions as a component of numerous distinct DCX (DDB1-CUL4-X-box) E3 ubiquitin-protein ligase complexes which mediate the ubiquitination and subsequent proteasomal degradation of target proteins. In the DCX complexes, acts as a scaffolding subunit required to stabilize the complex.
  Evidence for the pathway: by similarity
Member: DNA damage-binding protein 2, gene ddb2, UniProt Q2YDS1
  Location: Nucleus. Chromosome
  Function: Protein, which is both involved in DNA repair and protein ubiquitination, as part of the UV-DDB complex and DCX (DDB1-CUL4-X-box) complexes, respectively. Core component of the UV-DDB complex (UV-damaged DNA-binding protein complex), a complex that recognizes UV-induced DNA damage and recruit proteins of the nucleotide excision repair pathway (the NER pathway) to initiate DNA repair. The UV-DDB complex preferentially binds to cyclobutane pyrimidine dimers (CPD), 6-4 photoproducts (6-4 PP), apurinic sites and short mismatches. Also functions as the substrate recognition module for the DCX (DDB2-CUL4-X-box) E3 ubiquitin-protein ligase complex DDB2-CUL4-ROC1 (also known as CUL4-DDB-ROC1 and CUL4-DDB-RBX1). The DDB2-CUL4-ROC1 complex may ubiquitinate histone H2A, histone H3 and histone H4 at sites of UV-induced DNA damage. The ubiquitination of histones may facilitate their removal from the nucleosome and promote subsequent DNA repair.
Member: Denticleless protein homolog, gene dtl, UniProt Q5RHI5
  Location: Nucleus. Cytoplasm, cytoskeleton, microtubule organizing center, centrosome. Chromosome
  Function: Substrate-specific adapter of a DCX (DDB1-CUL4-X-box) E3 ubiquitin-protein ligase complex required for cell cycle control, DNA damage response and translesion DNA synthesis. The DCX(DTL) complex, also named CRL4(CDT2) complex, mediates the polyubiquitination and subsequent degradation of CDT1, CDKN1A/p21(CIP1), KMT5A and SDE2. CDT1 degradation in response to DNA damage is necessary to ensure proper cell cycle regulation of DNA replication. CDKN1A/p21(CIP1) degradation during S phase or following UV irradiation is essential to control replication licensing. KMT5A degradation is also important for a proper regulation of mechanisms such as TGF-beta signaling, cell cycle progression, DNA repair and cell migration. Most substrates require their interaction with PCNA for their polyubiquitination: substrates interact with PCNA via their PIP-box, and those containing the 'K+4' motif in the PIP box, recruit the DCX(DTL) complex, leading to their degradation. In undamaged proliferating cells, the DCX(DTL) complex also promotes the 'Lys-164' monoubiquitination of PCNA, thereby being involved in PCNA-dependent translesion DNA synthesis (By similarity). May play a role in the regulation of the circadian clock (By similarity).
Member: Transcription factor E4F1, gene e4f1, UniProt Q4V8R6, EC 2.3.2.27
  S-ubiquitinyl-[E2 ubiquitin-conjugating enzyme]-L-cysteine + [acceptor protein]-L-lysine = [E2 ubiquitin-conjugating enzyme]-L-cysteine + N(6)-ubiquitinyl-[acceptor protein]-L-lysine.
  Location: Nucleus, nucleoplasm. Cytoplasm
Member: F-box/LRR-repeat protein 15, gene fbxl15, UniProt Q6NW95
  Location: Cytoplasm
  Function: Substrate recognition component of a SCF (SKP1-CUL1-F-box protein) E3 ubiquitin-protein ligase complex which mediates the ubiquitination and subsequent proteasomal degradation of target proteins. Acts as a positive regulator of the BMP signaling pathway (By similarity). Required for dorsal/ventral pattern formation.
Member: F-box/LRR-repeat protein 5, gene fbxl5, UniProt Q2YDQ5
  Cofactors: [2Fe-2S] cluster
  Location: Cytoplasm, perinuclear region. Nucleus
  Function: Component of some SCF (SKP1-cullin-F-box) protein ligase complex that plays a central role in iron homeostasis by promoting the ubiquitination and subsequent degradation of ireb2/irp2. Upon high iron and oxygen level, it specifically recognizes and binds ireb2/irp2, promoting its ubiquitination and degradation by the proteasome (By similarity).
Member: F-box/LRR-repeat protein 7, gene fbxl7, UniProt A1A5X2
  Location: Cytoplasm, cytoskeleton, microtubule organizing center, centrosome
  Function: Substrate recognition component of a SCF (SKP1-CUL1-F-box protein) E3 ubiquitin-protein ligase complex which mediates the ubiquitination and subsequent proteasomal degradation of target proteins.
  Evidence for the pathway: by similarity
Member: F-box/SPRY domain-containing protein 1, gene fbxo45, UniProt Q6NZ03
Member: F-box only protein 5, gene fbxo5, UniProt Q0V967
  Location: Nucleus. Cytoplasm
  Function: During embryonic development, regulates the integrity of the genome and therefore the cell cycle progression by preventing rereplication through an APC-Cdh1-dependent mechanism.
Member: F-box only protein 9, gene fbxo9, UniProt Q6P3K3
  Location: Cytoplasm
  Function: Substrate recognition component of a SCF (SKP1-CUL1-F-box protein) E3 ubiquitin-protein ligase complex which mediates the ubiquitination and subsequent proteasomal degradation of target proteins and acts as a regulator of mTOR signaling.
Member: F-box and WD repeat domain-containing 11-A, gene fbxw11a, UniProt A0A2R8QFQ6
  Location: Cytoplasm. Nucleus
  Function: Substrate recognition component of a SCF (SKP1-CUL1-F-box protein) E3 ubiquitin-protein ligase complex which mediates the ubiquitination and subsequent proteasomal degradation of target proteins (By similarity). Probably recognizes and binds to phosphorylated target proteins: the interaction with substrates requires the phosphorylation of the two serine residues in the substrates' destruction motif D-S-G-X(2,3,4)-S (By similarity). SCF(FBXW11) mediates the ubiquitination of phosphorylated CTNNB1 and participates in Wnt signaling regulation (By similarity). Participates in Wnt signaling regulation, and plays a role in eye and jaw development (PubMed:31402090). SCF(FBXW11) plays a key role in NF-kappa-B activation by mediating ubiquitination of phosphorylated NFKBIA, leading to its degradation by the proteasome, thereby allowing the associated NF-kappa-B complex to translocate into the nucleus and to activate transcription (By similarity).
  Evidence for the pathway: by similarity
Member: F-box and WD repeat domain-containing 11-B, gene fbxw11b, UniProt A0A2R8RWN9
  Location: Cytoplasm. Nucleus
  Function: Substrate recognition component of a SCF (SKP1-CUL1-F-box protein) E3 ubiquitin-protein ligase complex which mediates the ubiquitination and subsequent proteasomal degradation of target proteins (By similarity). Probably recognizes and binds to phosphorylated target proteins: the interaction with substrates requires the phosphorylation of the two serine residues in the substrates' destruction motif D-S-G-X(2,3,4)-S (By similarity). SCF(FBXW11) mediates the ubiquitination of phosphorylated CTNNB1 and participates in Wnt signaling regulation (By similarity). Participates in Wnt signaling regulation, and plays a role in eye and jaw development (PubMed:31402090). SCF(FBXW11) plays a key role in NF-kappa-B activation by mediating ubiquitination of phosphorylated NFKBIA, leading to its degradation by the proteasome, thereby allowing the associated NF-kappa-B complex to translocate into the nucleus and to activate transcription (By similarity).
  Evidence for the pathway: by similarity
Member: Protein fem-1 homolog A, gene fem1a, UniProt Q6P9Z4
  Location: Mitochondrion. Cytoplasm
  Function: Substrate-recognition component of a Cul2-RING (CRL2) E3 ubiquitin-protein ligase complex of the DesCEND (destruction via C-end degrons) pathway, which recognizes a C-degron located at the extreme C terminus of target proteins, leading to their ubiquitination and degradation. The C-degron recognized by the DesCEND pathway is usually a motif of less than ten residues and can be present in full-length proteins, truncated proteins or proteolytically cleaved forms. The CRL2(FEM1A) complex specifically recognizes proteins with an arginine at the C-terminus: recognizes and binds proteins ending with -Lys/Arg-Xaa-Arg and -Lys/Arg-Xaa-Xaa-Arg C-degrons, leading to their ubiquitination and degradation.
  Evidence for the pathway: by similarity
Member: Protein fem-1 homolog C, gene fem1c, UniProt Q7T3P8
  Function: Substrate-recognition component of a Cul2-RING (CRL2) E3 ubiquitin-protein ligase complex of the DesCEND (destruction via C-end degrons) pathway, which recognizes a C-degron located at the extreme C terminus of target proteins, leading to their ubiquitination and degradation. The C-degron recognized by the DesCEND pathway is usually a motif of less than ten residues and can be present in full-length proteins, truncated proteins or proteolytically cleaved forms. The CRL2(FEM1C) complex specifically recognizes proteins with an arginine at the C-terminus: recognizes and binds proteins ending with -Lys/Arg-Xaa-Arg and -Lys/Arg-Xaa-Xaa-Arg C-degrons, leading to their ubiquitination and degradation.
  Evidence for the pathway: by similarity
Member: E3 ubiquitin-protein ligase HACE1, gene hace1, UniProt F8W2M1, EC 2.3.2.26
  S-ubiquitinyl-[E2 ubiquitin-conjugating enzyme]-L-cysteine + [acceptor protein]-L-lysine = [E2 ubiquitin-conjugating enzyme]-L-cysteine + N(6)-ubiquitinyl-[acceptor protein]-L-lysine.
  Location: Golgi apparatus, Golgi stack membrane. Cytoplasm. Endoplasmic reticulum
  Evidence for the pathway: by similarity
Member: E3 ubiquitin-protein ligase KCMF1, gene kcmf1, UniProt Q7T321, EC 2.3.2.27
  S-ubiquitinyl-[E2 ubiquitin-conjugating enzyme]-L-cysteine + [acceptor protein]-L-lysine = [E2 ubiquitin-conjugating enzyme]-L-cysteine + N(6)-ubiquitinyl-[acceptor protein]-L-lysine.
  Location: Cytoplasm. Late endosome. Lysosome
  Evidence for the pathway: by similarity
Member: BTB/POZ domain-containing protein KCTD6, gene kctd6, UniProt Q6DG99
  Function: Probable substrate-specific adapter of a cullin-containing E3 ubiquitin-protein ligase complex mediating the ubiquitination and subsequent proteasomal degradation of target proteins.
Member: Kelch-like ECH-associated protein 1A, gene keap1a, UniProt Q1ECZ2
  Regulation: Ubiquitin ligase activity of the BCR(KEAP1) complex is inhibited by oxidative stress and electrophile metabolites such as sulforaphane. Electrophile metabolites react with reactive cysteine residues in keap1 and trigger non-enzymatic covalent modifications of these cysteine residues, leading to inactivate the ubiquitin ligase activity of the BCR(KEAP1) complex.
  Location: Cytoplasm. Nucleus
  Function: Substrate-specific adapter of a BCR (BTB-CUL3-RBX1) E3 ubiquitin ligase complex that regulates the response to oxidative stress by targeting nfe2l2/nrf2 for ubiquitination (PubMed:18057000). Keap1 acts as a key sensor of oxidative and electrophilic stress: in normal conditions, the BCR(KEAP1) complex mediates ubiquitination and degradation of nfe2l2/nrf2, a transcription factor regulating expression of many cytoprotective genes (PubMed:18057000). In response to oxidative stress, different electrophile metabolites trigger non-enzymatic covalent modifications of highly reactive cysteine residues in KEAP1, leading to inactivate the ubiquitin ligase activity of the BCR(KEAP1) complex, promoting nfe2l2/nrf2 nuclear accumulation and expression of phase II detoxifying enzymes (By similarity).
  Evidence for the pathway: by similarity
Member: Kelch-like ECH-associated protein 1B, gene keap1b, UniProt A0A2R8Q1W5
  Regulation: Ubiquitin ligase activity of the BCR(KEAP1) complex is inhibited by oxidative stress and electrophile metabolites such as sulforaphane. Electrophile metabolites react with reactive cysteine residues in keap1 and trigger non-enzymatic covalent modifications of these cysteine residues, leading to inactivate the ubiquitin ligase activity of the BCR(KEAP1) complex.
  Location: Cytoplasm. Nucleus
  Function: Substrate-specific adapter of a BCR (BTB-CUL3-RBX1) E3 ubiquitin ligase complex that regulates the response to oxidative stress by targeting nfe2l2/nrf2 for ubiquitination (PubMed:18057000). Keap1 acts as a key sensor of oxidative and electrophilic stress: in normal conditions, the BCR(KEAP1) complex mediates ubiquitination and degradation of nfe2l2/nrf2, a transcription factor regulating expression of many cytoprotective genes (PubMed:18057000). In response to oxidative stress, different electrophile metabolites trigger non-enzymatic covalent modifications of highly reactive cysteine residues in KEAP1, leading to inactivate the ubiquitin ligase activity of the BCR(KEAP1) complex, promoting nfe2l2/nrf2 nuclear accumulation and expression of phase II detoxifying enzymes (By similarity).
  Evidence for the pathway: by similarity
Member: Kelch-like protein 12, gene klhl12, UniProt Q5U374
  Location: Cytoplasmic vesicle, COPII-coated vesicle
  Function: Substrate-specific adapter of a BCR (BTB-CUL3-RBX1) E3 ubiquitin ligase complex that acts as a negative regulator of Wnt signaling pathway and ER-Golgi transport. The BCR(KLHL12) complex is involved in ER-Golgi transport by regulating the size of COPII coats, thereby playing a key role in collagen export, which is required for embryonic stem (ES) cells division (By similarity). Negatively regulates the Wnt signaling pathway, possibly via the targeted ubiquitination and subsequent proteolysis of dvl2 and dvl3 (PubMed:16547521). Regulates convergent-extension movements during early embryonic development (PubMed:16547521).
Member: Kelch-like protein 15, gene klhl15, UniProt Q6DEL7
  Location: Nucleus
  Function: Substrate-specific adapter for an E3 ubiquitin-protein ligase complex.
Member: Kelch-like protein 21, gene klhl21, UniProt Q6NYM1
  Location: Cytoplasm, cytoskeleton, spindle
  Function: Substrate-specific adapter of BCR (BTB-CUL3-RBX1) E3 ubiquitin-protein ligase complex required for efficient chromosome alignment and cytokinesis. The BCR(KLHL21) E3 ubiquitin ligase complex regulates localization of the chromosomal passenger complex (CPC) from chromosomes to the spindle midzone in anaphase and mediates the ubiquitination of AURKB (By similarity).
Member: Kelch-like protein 3, gene klhl3, UniProt E7F6F9
  Location: Cytoplasm, cytoskeleton. Cytoplasm, cytosol
  Function: Substrate-specific adapter of a BCR (BTB-CUL3-RBX1) E3 ubiquitin ligase complex that acts as a regulator of ion transport in the distal nephron. The BCR(KLHL3) complex acts by mediating ubiquitination and degradation of WNK1 and WNK4, two activators of Na-Cl cotransporter SLC12A3/NCC in distal convoluted tubule cells of kidney, thereby regulating NaCl reabsorption.
  Evidence for the pathway: by similarity
Member: Kelch-like protein 36, gene klhl36, UniProt Q503R4
  Function: Probable substrate-specific adapter of an E3 ubiquitin-protein ligase complex which mediates the ubiquitination and subsequent proteasomal degradation of target proteins.
Member: E3 ubiquitin-protein ligase MARCHF2, gene marchf2, UniProt Q1LVZ2, EC 2.3.2.27
  S-ubiquitinyl-[E2 ubiquitin-conjugating enzyme]-L-cysteine + [acceptor protein]-L-lysine = [E2 ubiquitin-conjugating enzyme]-L-cysteine + N(6)-ubiquitinyl-[acceptor protein]-L-lysine.
  Location: Endoplasmic reticulum membrane; Multi-pass membrane protein. Lysosome membrane; Multi-pass membrane protein. Endosome membrane; Multi-pass membrane protein. Golgi apparatus membrane; Multi-pass membrane protein. Cytoplasm. Cell membrane; Multi-pass membrane protein
  Evidence for the pathway: by similarity
Member: E3 ubiquitin-protein ligase MARCHF4, gene marchf4, UniProt Q0P496, EC 2.3.2.27
  S-ubiquitinyl-[E2 ubiquitin-conjugating enzyme]-L-cysteine + [acceptor protein]-L-lysine = [E2 ubiquitin-conjugating enzyme]-L-cysteine + N(6)-ubiquitinyl-[acceptor protein]-L-lysine.
  Location: Golgi apparatus membrane; Multi-pass membrane protein
Member: E3 ubiquitin-protein ligase MARCHF5, gene marchf5, UniProt Q6NYK8, EC 2.3.2.27
  S-ubiquitinyl-[E2 ubiquitin-conjugating enzyme]-L-cysteine + [acceptor protein]-L-lysine = [E2 ubiquitin-conjugating enzyme]-L-cysteine + N(6)-ubiquitinyl-[acceptor protein]-L-lysine.
  Location: Mitochondrion outer membrane; Multi-pass membrane protein. Endoplasmic reticulum membrane; Multi-pass membrane protein
Member: Mediator of RNA polymerase II transcription subunit 8, gene med8, UniProt Q6NYT1
  Location: Nucleus
  Function: Component of the Mediator complex, a coactivator involved in the regulated transcription of nearly all RNA polymerase II-dependent genes. Mediator functions as a bridge to convey information from gene-specific regulatory proteins to the basal RNA polymerase II transcription machinery. Mediator is recruited to promoters by direct interactions with regulatory proteins and serves as a scaffold for the assembly of a functional pre-initiation complex with RNA polymerase II and the general transcription factors. May play a role as a target recruitment subunit in E3 ubiquitin-protein ligase complexes and thus in ubiquitination and subsequent proteasomal degradation of target proteins (By similarity).
Member: Multiple epidermal growth factor-like domains protein 8, gene megf8, UniProt F1QBZ9
  Location: Cell membrane; Single-pass type I membrane protein
  Function: Substrate-recognition component of the MMM ubiquitin ligase complex, a multiprotein complex that acts as a negative regulator of smoothened signaling pathway by mediating the ubiquitination and degradation of smoothened (SMO) in primary cilia (By similarity). Within the MMM complex, MEGF8 both recognizes SMO and recruits the cytoplasmic E3 ubiquitin ligase MGRN1 (By similarity).
  Evidence for the pathway: by similarity
Member: Probable E3 ubiquitin-protein ligase MGRN1, gene mgrn1, UniProt Q7ZUL9, EC 2.3.2.27
  S-ubiquitinyl-[E2 ubiquitin-conjugating enzyme]-L-cysteine + [acceptor protein]-L-lysine = [E2 ubiquitin-conjugating enzyme]-L-cysteine + N(6)-ubiquitinyl-[acceptor protein]-L-lysine.
  Location: Cytoplasm, cytosol. Cell membrane; Peripheral membrane protein. Nucleus. Early endosome
  Evidence for the pathway: by similarity
Member: E3 ubiquitin-protein ligase mib1, gene mib1, UniProt Q804S5, EC 2.3.2.27
  S-ubiquitinyl-[E2 ubiquitin-conjugating enzyme]-L-cysteine + [acceptor protein]-L-lysine = [E2 ubiquitin-conjugating enzyme]-L-cysteine + N(6)-ubiquitinyl-[acceptor protein]-L-lysine.
  Location: Cytoplasm, cytoskeleton, microtubule organizing center, centrosome, centriolar satellite. Cytoplasm. Cell membrane
Member: Probable E3 ubiquitin-protein ligase makorin-1, gene mkrn1, UniProt Q4VBT5, EC 2.3.2.27
  S-ubiquitinyl-[E2 ubiquitin-conjugating enzyme]-L-cysteine + [acceptor protein]-L-lysine = [E2 ubiquitin-conjugating enzyme]-L-cysteine + N(6)-ubiquitinyl-[acceptor protein]-L-lysine.
  Function: E3 ubiquitin ligase catalyzing the covalent attachment of ubiquitin moieties onto substrate proteins.
Member: E3 ubiquitin-protein ligase makorin-2, gene mkrn2, UniProt Q9DFG8, EC 2.3.2.27
  S-ubiquitinyl-[E2 ubiquitin-conjugating enzyme]-L-cysteine + [acceptor protein]-L-lysine = [E2 ubiquitin-conjugating enzyme]-L-cysteine + N(6)-ubiquitinyl-[acceptor protein]-L-lysine.
  Location: Cytoplasm. Nucleus
Member: Modulator of smoothened protein A, gene mosmoa, UniProt F1QJW0
  Location: Cell projection, cilium membrane; Multi-pass membrane protein. Cell membrane; Multi-pass membrane protein
  Function: Component of the MMM ubiquitin ligase complex, a multiprotein complex that acts as a negative regulator of smoothened signaling pathway by mediating the ubiquitination and degradation of smoothened (SMO) in primary cilia (By similarity). Required for craniofacial formation (PubMed:34746155).
  Evidence for the pathway: by similarity
Member: Modulator of smoothened protein B, gene mosmob, UniProt Q0D289
  Location: Cell projection, cilium membrane; Multi-pass membrane protein. Cell membrane; Multi-pass membrane protein
  Function: Component of the MMM ubiquitin ligase complex, a multiprotein complex that acts as a negative regulator of smoothened signaling pathway by mediating the ubiquitination and degradation of smoothened (SMO) in primary cilia (By similarity). Required for craniofacial formation (PubMed:34746155).
  Evidence for the pathway: by similarity
Member: Mitochondrial ubiquitin ligase activator of nfkb 1-A, gene mul1a, UniProt Q5M7X9, EC 2.3.2.27
  S-ubiquitinyl-[E2 ubiquitin-conjugating enzyme]-L-cysteine + [acceptor protein]-L-lysine = [E2 ubiquitin-conjugating enzyme]-L-cysteine + N(6)-ubiquitinyl-[acceptor protein]-L-lysine.
  Location: Mitochondrion outer membrane; Multi-pass membrane protein
  Function: E3 ubiquitin-protein ligase that plays a role in the control of mitochondrial morphology. Promotes mitochondrial fragmentation and influences mitochondrial localization. Inhibits cell growth. E3 ubiquitin ligases accept ubiquitin from an E2 ubiquitin-conjugating enzyme in the form of a thioester and then directly transfer the ubiquitin to targeted substrates.
  Evidence for the pathway: by similarity
